# hsa-miR-6812-3p

Organism: Mus musculus
Source: miRTarBase
Content: experimentally tested microRNA to target interactions; genes are those of the organism named

Weak evidence from HITS-CLIP聽, PMID 24038734 (2):
Ang, Fbxo6
